tetrafluoroethylene
Homo sapiens, Comparative Toxicogenomics Database, MeSH C015531

Tetrafluoroethylene analog results in increased secretion of protein:
- IL1B (PMID 19895882)
